MNXR170068: reaction in the MetaNetX namespace

Reaction: 1-hexadecanoyl-2-(9Z,12Z-octadecadienoyl)-sn-glycero-3-phosphocholine + cholesterol = 1-hexadecanoyl-sn-glycero-3-phosphocholine + cholesteryl (9Z,12Z)-octadecadienoate
Mass and charge balanced.

The same reaction in each source database:
- Rhea 53472: 1-hexadecanoyl-2-(9Z,12Z-octadecadienoyl)-sn-glycero-3-phosphocholine + cholesterol = cholesteryl (9Z,12Z)-octadecadienoate + 1-hexadecanoyl-sn-glycero-3-phosphocholine
